Reaction: (E)-caffeoyl-CoA + pelargonin = Pelargonidin 3-glucoside 5-caffeoylglucoside + CoA
Mass and charge balanced.
Compounds:
- (E)-caffeoyl-CoA (MNXM1369521; chebi:87136), C30H38N7O19P3S, charge -4, SMILES CC(C)(COP(=O)([O-])OP(=O)([O-])OC[C@H]1O[C@@H](N2C=NC3=C2N=CN=C3N)[C@H](O)[C@@H]1OP(=O)([O-])[O-])[C@@H](O)C(=O)NCCC(=O)NCCSC(=O)/C=C/C1=CC=C(O)C(O)=C1
- pelargonin (MNXM1371950; chebi:133365), C27H31O15, charge 1, SMILES OC[C@H]1O[C@@H](OC2=CC3=C(C=C(O)C=C3O[C@@H]3O[C@H](CO)[C@@H](O)[C@H](O)[C@H]3O)[O+]=C2C2=CC=C(O)C=C2)[C@H](O)[C@@H](O)[C@@H]1O
- Pelargonidin 3-glucoside 5-caffeoylglucoside (MNXM1371067; chebi:80477), C36H37O18, charge 1, SMILES O=C(/C=C/C1=CC(O)=C(O)C=C1)OC[C@H]1O[C@@H](OC2=C3C=C(O[C@@H]4O[C@H](CO)[C@@H](O)[C@H](O)[C@H]4O)C(C4=CC=C(O)C=C4)=[O+]C3=CC(O)=C2)[C@H](O)[C@@H](O)[C@@H]1O
- CoA (MNXM727276; chebi:57287), C21H32N7O16P3S, charge -4, SMILES CC(C)(COP(=O)([O-])OP(=O)([O-])OC[C@H]1O[C@@H](N2C=NC3=C2N=CN=C3N)[C@H](O)[C@@H]1OP(=O)([O-])[O-])[C@@H](O)C(=O)NCCC(=O)NCCS

The same reaction in each source database:
- KEGG: Pelargonin + Caffeoyl-CoA <=> Pelargonidin 3-glucoside 5-caffeoylglucoside + CoA
- MetaCyc: pelargonidin-3,5-di-O-beta-D-glucoside + (E)-caffeoyl-CoA = pelargonidin-3,5-diglucoside-5-O-caffeoylglucoside + coenzyme A

Names: hydroxycinnamoyl-CoA:anthocyanidin 3,5-diglucoside 5-O-glucoside-6'''-O-hydroxycinnamoyltransferase; anthocyanin 5-(6'''-hydroxycinnamoyltransferase)
EC numbers: 2.3.1.153 (anthocyanin 5-(6'''-hydroxycinnamoyltransferase))
Source identifiers: KEGG R07930, MetaCyc RXN-7842
MetaNetX MNXR196083
